Pathway: D-glucarate degradation
Organism: Corynebacterium glutamicum (strain R)

Class: Carbohydrate acid metabolism

Sub-pathway: 2,5-dioxopentanoate from D-glucarate
Step 2 of 2: Probable 5-dehydro-4-deoxyglucarate dehydratase, gene cgR_0526, UniProt A4QB97, EC 4.2.1.41
  5-dehydro-4-deoxy-D-glucarate + H(+) = 2,5-dioxopentanoate + CO2 + H2O [RHEA:24608]
  Evidence for the pathway: by sequence model
